MNXR137741: carboxyphosphonoenolpyruvate phosphonomutase

Reaction: H2 + 2 1-carboxyvinyl carboxyphosphonate = 2 CO2 + 2 3-(hydrohydroxyphosphoryl)pyruvate
Not balanced or not checked.
Compounds:
- H2 (MNXM1108018; chebi:18276), H2, charge 0, SMILES [H][H]
- 1-carboxyvinyl carboxyphosphonate (MNXM2588; chebi:57999), C4H2O7P, charge -3, SMILES C=C(OP(=O)([O-])C(=O)[O-])C(=O)[O-]
- CO2 (MNXM13; chebi:16526), CO2, charge 0, SMILES O=C=O
- 3-(hydrohydroxyphosphoryl)pyruvate (MNXM2328; chebi:58348), C3H3O5P, charge -2, SMILES O=C([O-])C(=O)C[PH](=O)[O-]

The same reaction in each source database:
- ModelSEED rxn13819 (carboxyphosphonoenolpyruvate phosphonomutase; CVXCXPPM): Carboxyphosphonoenolpyruvate + 0.5 H2 = CO2 + (Hydroxyphosphinyl)pyruvate
